Kinetic measurements of one enzymatic reaction
Escherichia coli: fructose-bisphosphate aldolase (EC 4.1.2.13), fbaA (P0AB71). Source: Exploring substrate binding and discrimination in fructose1, 6-bisphosphate and tagatose 1,6-bisphosphate aldolases (PMID 10712619).
  forward direction; rate law Michaelis-Menten; recombinant; pH 8, 30 °C; concentration(Hexacyanoferrate(III)) 0.002 M, kcat 2.767 ± 0.05 s^-1, Km(Glycerone phosphate) 3e-05 ± 2e-06 M
  forward direction; Km(Glycerone phosphate) 0.00046 ± 2.5e-05 M, concentration(Hexacyanoferrate(III)) 0.002 M, kcat 0.85 ± 0.01183 s^-1
  forward direction; concentration(Hexacyanoferrate(III)) 0.002 M, kcat 1.267 ± 0.05 s^-1, Km(Glycerone phosphate) 0.00039 ± 7e-05 M
  forward direction; concentration(Hexacyanoferrate(III)) 0.002 M, Km(Glycerone phosphate) 5.5e-05 ± 1e-05 M, kcat 2.017 ± 0.05 s^-1
  forward direction; concentration(Hexacyanoferrate(III)) 0.002 M, Km(Glycerone phosphate) 4e-05 ± 1e-06 M, kcat 0.3833 ± 0.001667 s^-1
  forward direction; kcat 1.967 ± 0.05 s^-1, concentration(Hexacyanoferrate(III)) 0.002 M, Km(Glycerone phosphate) 0.00021 ± 2e-06 M

Reaction: Glycerone phosphate + Hexacyanoferrate(III) <-> Hexacyanoferrate(II) + Hydroxypyruvaldehyde phosphate (SABIO-RK)
MetaNetX Reaction: MNXR130386